Pathway figure: Exploring the mechanism of Shengmai Yin for coronary heart disease based on systematic pharmacology and chemoinformatics
Paper: Exploring the mechanism of Shengmai Yin for coronary heart disease based on systematic pharmacology and chemoinformatics. Yan Jiang, et al. Biosci Rep. 2020 Jun 26;40(6):BSR20200286. PMC7286881, F10
Automatic matches of the figure's words to Homo sapiens gene names (unchecked): LCK, KIT, PGF, CFD, LEP, TTN, REN, TEK

Caption: . Signaling pathways of SMY−CHD PPI network (red diamond stands for signaling pathway; pink circle stands for SMY targets; blue circle stands for CHD targets; purple target stands for SMY–CHD targets; green hexagon stands for herb. Dark lines stand for relationship among pathways and targets; light lines stand for relationship among herbs and targets).
